methane monooxygenase (particulate)
EC 1.14.18.3
Class: Oxidoreductases > Acting on paired donors, with incorporation or reduction of molecular oxygen > With another compound as one donor, and incorporation of one atom of oxygen into the other donor
Systematic name: methane,quinol:oxygen oxidoreductase

[Reaction]
- methane + quinol + O2 = methanol + quinone + H2O

[Reactions in KEGG]
- Methane + Hydroquinone + Oxygen <=> Methanol + Quinone + H2O (R09518)

[Substrates]
- methane; quinol; O2

[Products]
- methanol; quinone; H2O

[Pathways]
- Methane metabolism (map00680)
- Metabolic pathways (map01100)

[Comment]
- Contains copper. It is membrane-bound, in contrast to the soluble methane monooxygenase (EC 1.14.13.25).

[Orthologs]
- methane monooxygenase subunit A (pmoA, K10944)

[History]
- EC 1.14.18.3 created 2011

[References]
- Shiemke AK et al. Detergent solubilization of membrane-bound methane monooxygenase requires plastoquinol analogs as electron donors. Arch Biochem Biophys 321:421-8 (1995) PMID:7646068
- Basu P et al. The membrane-associated form of methane mono-oxygenase from Methylococcus capsulatus (Bath) is a copper/iron protein. Biochem J 369:417-27 (2003) PMID:12379148
- Kitmitto A et al. Characterization and structural analysis of an active particulate methane monooxygenase trimer from Methylococcus capsulatus (Bath). Biochemistry 44:10954-65 (2005) PMID:16101279
- Balasubramanian R and Rosenzweig AC. Structural and mechanistic insights into methane oxidation by particulate methane monooxygenase. Acc Chem Res 40:573-80 (2007) PMID:17444606
